Automatic matches of the figure's words to Homo sapiens gene names (unchecked): TNFRSF11A, CD14, PTGS2, CD40, BIK, GADD45B, CXCL2, LCK, LAT, ATM, BLNK, BTK, BCR, SYK, LYN, XIAP, TRADD, TRIM25, IL1B, LBP, TIRAP, MT-CO2, MYD88, TLR4, EGF, NGF, PTS, LTA, LTB, TOE1

Caption: Interleukin‐1β (IL‐1β) was up‐regulated in nerve regeneration. (A) Venn diagram of three data sets. A total of eight mRNAs were found to be the intersection of up‐regulation of mRNAs contained in NF_KAPPA_B signaling pathway in the 3 days group and down‐regulation of mRNAs contained in NF_KAPPA_B signaling pathway in the 14 days group, including IL‐1β. (b) IL‐1β was at the upstream location in NF_KAPPA_B signaling pathway.
Paper: Interleukin‐1β influences functional regeneration following nerve injury in mice through nuclear factor‐κB signaling pathway. Ruoyu Wu, et al. Immunology. 2019 Mar;156(3):235-248. PMC6376270, Figure 5
Pathway figure: Interleukin‐1B (IL‐1B) was up‐regulated in nerve regeneration
